Compound: PEtN-KDO2-lipid IV(A)
KEGG compound C21174
Also called: 7-O-Ethanolaminephospho-alpha-Kdo-(2->4)-alpha-Kdo-(2->6)-lipid IV(A)

[Reactions]
* Phosphatidylethanolamine + KDO2-lipid IVA <=> 1,2-Diacyl-sn-glycerol + PEtN-KDO2-lipid IV(A) (R11205, EC 2.7.8.42)
